Organism: Homo sapiens
Source: CORUM
Cell line: LNCaP cells; HeLa cells
Purification: coimmunoprecipitation; chromatin immunoprecipitation assay; luminiscence technology
Reference: PMID 12218053

Subunits (2):
- AR (androgen receptor): Androgen receptor
- MED1 (mediator complex subunit 1): Mediator of RNA polymerase II transcription subunit 1

Complex: AR-MED1 complex
Testosterone enhances formation of the AR-MED1 complex (PMID: 10406464). It is assumed that in cells the AR-MED1 complex is associated with more subunits of the TRAP complex.
Synonyms: AR-TRAP220 complex
Functions: nucleus; response to testosterone; positive regulation of DNA-templated transcription; cellular response to steroid hormone stimulus
Drugs: Using luciferase reporter gene experiments, it was shown that testosterone increases formation and the activity of the AR-MED1 complex (PMID: 12218053).
